PIWIL4 (piwi-like 4 (Drosophila))
Signalling relations curated in SPIKE. Organism: Homo sapiens.

Interacts with: DICER1 (Y2H) [PMID 14749716, 17145710]